myogenic factor 5
KEGG ortholog K18484
Symbol: MYF5

[Pathways]
* Signaling pathways regulating pluripotency of stem cells (map04550)

[Diseases]
* External ophthalmoplegia with rib and vertebral anomalies (H02678)

[Functional classification]
* KEGG Orthology (KO) > Brite Hierarchies > Protein families: genetic information processing > Transcription factors
* Transcription factors > Eukaryotic type > Basic helix-loop-helix (bHLH) > Myogenic transcription factors

[Genes in model organisms]
* Homo sapiens (human): MYF5
* Mus musculus (house mouse): Myf5
* Drosophila melanogaster (fruit fly): nau
* Rattus norvegicus (rat): Myf5
* Danio rerio (zebrafish): myf5

[References]
* Arnold HH and Braun T. Targeted inactivation of myogenic factor genes reveals their role during mouse myogenesis: a review. Int J Dev Biol 40:345-53 (1996) PMID:8735947
